Reaction: oryzalexin E (MNXM128897) + an oxidized flavin (MNXM729100) + H2O (WATER) = ent-sandaracopimaradien-3beta-ol (MNXM145668) + a reduced flavin (MNXM728238) + O2 (MNXM735438)
Not balanced or not checked.
Compounds:
- oryzalexin E (MNXM128897; chebi:78259), C20H32O2, charge 0, SMILES C=C[C@@]1(C)C=C2CC[C@@H]3C(C)(C)[C@H](O)CC[C@@]3(C)[C@]2(O)CC1
- an oxidized flavin (MNXM729100; chebi:60531), C12H8N4O2*, charge -1, SMILES [*]N1C2=CC(C)=C(C)C=C2N=C2C(=O)[N-]C(=O)N=C21
- H2O (WATER; mnx:WATER), H2O, charge 0, SMILES [H]O[H]
- ent-sandaracopimaradien-3beta-ol (MNXM145668; chebi:78255), C20H32O, charge 0, SMILES C=C[C@@]1(C)C=C2CC[C@@H]3C(C)(C)[C@H](O)CC[C@@]3(C)[C@@H]2CC1
- a reduced flavin (MNXM728238; chebi:62787), C12H11N4O2*, charge 0, SMILES [*]N1C2=CC(C)=C(C)C=C2NC2=C1NC(=O)NC2=O
- O2 (MNXM735438; chebi:15379), O2, charge 0, SMILES O=O

The same reaction in each source database:
- MetaCyc: ent-sandaracopimaradien-3beta-ol + a reduced [NADPH-hemoprotein reductase] + dioxygen => oryzalexin E + an oxidized [NADPH-hemoprotein reductase] + H2O

Names: oryzalexin E synthase
EC numbers: 1.14.14.122 (oryzalexin E synthase)
Source identifiers: MetaCyc RXN-15381
MetaNetX MNXR119333
